EC 1.11.1.16: versatile peroxidase (BRENDA) (part 1 of 5)
Synonyms: B-type dye-decolorizing peroxidase, manganese peroxidase 4, Mnp4, R1B4, versatile peroxidase, versatile peroxidase MnP2, versatile peroxidase VPL2 precursor, VP1, Vpl2
BRENDA pathways: non-pathway related
MetaCyc pathways: firefly bioluminescence; manganese oxidation I; manganese oxidation II; o-diquinones biosynthesis

Mester, T.; Field, J.A. Characterization of a novel manganese peroxidase-lignin peroxidase hybrid isozyme produced by Bjerkandera species strain BOS55 in the absence of manganese (1998), J. Biol. Chem., 273, 15412-15417.
Organisms: Bjerkandera sp., Bjerkandera sp. BOS55
Protein: growth without Mn2+ added, stimulation of enzyme synthesis by addition of glycolate, glyoxylate, or oxalate to medium [Bjerkandera sp., Bjerkandera sp. BOS55]
Substrates and products: 1,4-dimethoxybenzene + H2O2 -> 1,4-benzoquinone + formaldehyde + H2O (Mn2+-independent activity) [Bjerkandera sp.]; 2 2,6-dimethoxyphenol + 2 H2O2 -> coerulignone + 2 H2O (Mn2+-independent activity) [Bjerkandera sp., Bjerkandera sp. BOS55]; 2,2'-azino-bis(3-ethylbenzothiazoline-6-sulfonic acid) + H2O2 -> ? + H2O (Mn2+-independent activity) [Bjerkandera sp.]; 2-chloro-1,4-dimethoxybenzene + H2O2 -> 2-chloro-1,4-benzoquinone + H2O (Mn2+-independent activity) [Bjerkandera sp.]; 3-hydroxyanthranilic acid + H2O2 -> ? + H2O (Mn2+-independent activity) [Bjerkandera sp.]; guaiacol + H2O2 -> ? + H2O (Mn2+-independent activity) [Bjerkandera sp.]; Mn2+ + H2O2 -> Mn3+ + H2O [Bjerkandera sp.]; o-anisidine + H2O2 -> ? + H2O (Mn2+-independent activity) [Bjerkandera sp.]; p-anisidine + H2O2 -> ? + H2O (Mn2+-independent activity) [Bjerkandera sp.]; veratryl alcohol + H2O2 + H+ -> veratraldehyde + H2O (Mn2+-independent activity) [Bjerkandera sp.]
Inhibitors (-): Mn2+ (above 0.1 mM, severe inhibition of oxidation of veratryl alcohol) [Bjerkandera sp.]
KM: 0.031 mM for H2O2 (pH 4.5) [Bjerkandera sp.]; 0.037 mM for 2,2'-azino-bis(3-ethylbenzothiazoline-6-sulfonic acid) (pH 4.5) [Bjerkandera sp.]; 0.041 mM for 2,6-dimethoxyphenol (pH 4.5) [Bjerkandera sp.]; 0.051 mM for Mn2+ (pH 4.5) [Bjerkandera sp.]; 0.116 mM for veratryl alcohol (pH 3.0) [Bjerkandera sp.]; 0.534 mM for veratryl alcohol (pH 4.5) [Bjerkandera sp.]
kcat: 1.3 s-1 for 2,2'-azino-bis(3-ethylbenzothiazoline-6-sulfonic acid) (pH 4.5) [Bjerkandera sp.]; 1.4 s-1 for veratryl alcohol (pH 4.5) [Bjerkandera sp.]; 2.3 s-1 for 2,6-dimethoxyphenol (pH 4.5) [Bjerkandera sp.]; 2.8 s-1 for veratryl alcohol (pH 3.0) [Bjerkandera sp.]; 59 s-1 for Mn2+ (pH 4.5) [Bjerkandera sp.]; 75 s-1 for H2O2 (pH 4.5) [Bjerkandera sp.]
Specific activity: 80 µmol/min/mg (pH 4.5) [Bjerkandera sp.]

Martinez, M.J.; Ruiz-Duenas, F.J.; Guillen, F.; Martinez, A.T. Purification and catalytic properties of two manganese peroxidase isoenzymes from Pleurotus eryngii (1996), Eur. J. Biochem., 237, 424-432.
Organisms: Pleurotus eryngii
Protein: isoenzymes MP-1 and MP-2, addition of Mn2+ to growth medium represses enzyme activity
Substrates and products: 2 2,6-dimethoxyphenol + 2 H2O2 -> coerulignone + 2 H2O (Mn2+-dependent and independent activity); Mn2+ + H2O2 -> Mn3+ + H2O; NADH + H2O2 -> NAD+ + H2O; phenol red + H2O2 -> oxidized phenol red + H2O (Mn2+-dependent activity); vanillylidenacetone + H2O2 -> ? + H2O (Mn2+-dependent activity); veratryl alcohol + H2O2 + H+ -> veratraldehyde + H2O (Mn2+-independent activity)
KM: 0.005 mM for vanillylidenacetone (presence of Mn2+, isoenzyme MP-1, pH 5.0); 0.005 mM for vanillylidenacetone (presence of Mn2+, isoenzyme MP-2, pH 5.0); 0.006 mM for H2O2 (cosubstrate Mn2+, isoenzyme MP-1, pH 5.0); 0.01 mM for H2O2 (cosubstrate Mn2+, isoenzyme MP-2, pH 5.0); 0.01 mM for 2,6-dimethoxyphenol (presence of Mn2+, isoenzyme MP-1, pH 5.0); 0.01 mM for 2,6-dimethoxyphenol (presence of Mn2+, isoenzyme MP-2, pH 5.0); 0.015 mM for Mn2+ (cosubstrate dimethoxyphenol, isoenzyme MP-1, pH 5.0); 0.015 mM for Mn2+ (cosubstrate dimethoxyphenol, isoenzyme MP-2, pH 5.0); 0.02 mM for Mn2+ (cosubstrate H2O2, isoenzyme MP-1, pH 5.0); 0.02 mM for Mn2+ (cosubstrate H2O2, isoenzyme MP-2, pH 5.0); 0.16 mM for 2,6-dimethoxyphenol (absence of Mn2+, isoenzyme MP-1, pH 3.0); 0.25 mM for 2,6-dimethoxyphenol (absence of Mn2+, isoenzyme MP-2, pH 3.0); 3 mM for veratryl alcohol (absence of Mn2+, isoenzyme MP-2, pH 3.0); 3.5 mM for veratryl alcohol (absence of Mn2+, isoenzyme MP-1, pH 3.0)
Post-translational modification: glycoprotein (MP-1, up to 5% carbohydrate content, MP-2, up to 7% carbohydrate)
Subunits: x * 43000, SDS-PAGE, both isoenzyme MP-1 and MP-2
Molecular weight: 43000 Da (x * 43000, SDS-PAGE, both isoenzyme MP-1 and MP-2)
pH optimum: 3 (oxidation of 2,6-dimethoxyphenol, absence of Mn2+); 4 (oxidation of 2,6-dimethoxyphenol, presence of Mn2+); 5 (oxidation of Mn2+)
pI: 3.65 (isoelectric focusing, isoenzyme MP-2); 3.75 (isoelectric focusing, isoenzyme MP-2)
Storage: -20°C, stable; 4°C, stable for at least 72h

Kamitsuji, H.; Watanabe, T.; Honda, Y.; Kuwahara, M. Direct oxidation of polymeric substrates by multifunctional manganese peroxidase isoenzyme from Pleurotus ostreatus without redox mediators (2005), Biochem. J., 386, 387-393.
Organisms: Pleurotus ostreatus
Substrates and products: bovine pancreatic RNase -> oxidized bovine pancreatic RNase (no redox mediators involved); Poly R-478 -> oxidized Poly R-478 (no redox mediators involved); veratryl alcohol + H2O2 + H+ -> veratraldehyde + H2O
Inhibitors (-): bovine pancreatic RNase (competitive to oxidation of veratryl alcohol, non-competitive to oxidation of Mn2+)
Subunits: W170 exposed on enzyme surface is a substrate-binding site both for veratryl alcohol and for polymeric substrates

Cohen, R.; Persky, L.; Hazan-Eitan, Z.; Yarden, O.; Hadar, Y. Mn2+ alters peroxidase profiles and lignin degradation by the white-rot fungus Pleurotus ostreatus under different nutritional and growth conditions (2002), Appl. Biochem. Biotechnol., 102-103, 415-429.
Organisms: Pleurotus ostreatus
Protein: induction of enzyme by rich peptone medium, addition of 0.5 mM Mn2+ decrease enzyme activity by 50%
Substrates and products: 2,6-dimethoxyphenol + H2O2 -> ?
Specific activity: 334 µmol/min/mg (growth on rich peptone medium containing 0.5 mM Mn2+); 559 µmol/min/mg (after growth on rich peptone medium)

Ruiz-Duenas, F.J.; Guillen, F.; Camarero, S.; Perez-Boada, M.; Martinez, M.J.; Martinez, A.T. Regulation of peroxidase transcript levels in liquid cultures of the ligninolytic fungus Pleurotus eryngii (1999), Appl. Environ. Microbiol., 65, 4458-4463.
Organisms: Pleurotus eryngii
Protein: induction of enzyme transcripts and activity by growth on glucose-peptone medium, addition of more than 0.025 mM Mn2+ results in no detectable enzyme transkripts or activity. Enzyme expression is strongly induced by exogenous H2O2 or continuous H2O2 generation

Ruiz-Duenas, F.J.; Martinez, M.J.; Martinez, A.T. Heterologous expression of Pleurotus eryngii peroxidase confirms its ability to oxidize Mn(2+) and different aromatic substrates (1999), Appl. Environ. Microbiol., 65, 4705-4707.
Organisms: Pleurotus eryngii
Protein: vpl2 (O94753) (native and recombinant enzyme)
Substrates and products: methoxyhydroquinone + H2O2 -> ? + H2O; Mn2+ + H2O2 -> Mn3+ + H2O; veratryl alcohol + H2O2 + H+ -> veratraldehyde + H2O
KM: 0.012 mM for Mn2+; 0.019 mM for methoxyhydroquinone; 2.17 mM for veratryl alcohol
kcat: 13 s-1 for veratryl alcohol; 17 s-1 for methoxyhydroquinone; 110 s-1 for Mn2+
Specific activity: 148.5 µmol/min/mg
Post-translational modification: glycoprotein (N-glycosylated)
Subunits: x * 43000, SDS-PAGE, x * 41000, SDS-PAGE of deglycosylated enzyme
Molecular weight: 41000 Da (x * 43000, SDS-PAGE, x * 41000, SDS-PAGE of deglycosylated enzyme); 43000 Da (x * 43000, SDS-PAGE, x * 41000, SDS-PAGE of deglycosylated enzyme)

Ruiz-Duenas, F.J.; Camarero, S.; Perez-Boada, M.; Martinez, M.J.; Martinez, A.T. A new versatile peroxidase from Pleurotus (2001), Biochem. Soc. Trans., 29, 116-122.
Organisms: Pleurotus eryngii
Protein: isoenzymes Pl and Ps1
Metals and ions: Mn2+ (isoenzyme Pl, putative Mn-interaction site near E35, E39, D175. Isoenzyme Ps1, putative Mn-interaction site near E36, E40, D181)

Pogni, R.; Baratto, M.C.; Giansanti, S.; Teutloff, C.; Verdin, J.; Valderrama, B.; Lendzian, F.; Lubitz, W.; Vazquez-Duhalt, R.; Basosi, R. Tryptophan-based radical in the catalytic mechanism of versatile peroxidase from Bjerkandera adusta (2005), Biochemistry, 44, 4267-4274.
Organisms: Bjerkandera adusta
Reaction and mechanism: 1-(4-hydroxy-3-methoxyphenyl)-2-(2-methoxyphenoxy)propane-1,3-diol + H2O2 = 4-hydroxy-3-methoxybenzaldehyde + 2-methoxyphenol + glycolaldehyde + H2O (study of reaction of H2O2 with the enzyme in the absence of substrate suggests an amino acid radical in moderate distance from ferryl heme. A tryptophan radical is formed during the catalytic mechanism)

Verdin, J.; Pogni, R.; Baeza, A.; Baratto, M.C.; Basosi, R.; Vazquez-Duhalt, R. Mechanism of versatile peroxidase inactivation by Ca(2+) depletion (2006), Biophys. Chem., 121, 163-170.
Organisms: Bjerkandera adusta
Metals and ions: Ca2+ (required, Ca2+-depleted enzyme is able to form the active intermediate compound I but its long range electron transfer has been disrupted); Iron (at pH 4.5, Ca2+-depleted enzyme has a high-spin Fe3+)
pH optimum: 4.5

Wang, Y.; Vazquez-Duhalt, R.; Pickard, M.A. Manganese-lignin peroxidase hybrid from Bjerkandera adusta oxidizes polycyclic aromatic hydrocarbons more actively in the absence of manganese (2003), Can. J. Microbiol., 49, 675-682.
Organisms: Bjerkandera adusta
Substrates and products: 1-methylanthracene + H2O2 -> 1-methylanthraquinone + H2O (at 43% of the rate with 9-methylanthracene); 2-methylanthracene + H2O2 -> 2-methylanthraquinone + H2O (at 24% of the rate with 9-methylanthracene); 9-methylanthracene + H2O2 -> 10-methylanthracene-9-one + H2O; anthracene + H2O2 -> anthraquinone + H2O (at 4.8% of the rate with 9-methylanthracene); carbazole + H2O2 -> ? + H2O (at 4.8% of the rate with 9-methylanthracene)
kcat: 2.4 s-1 for 2-methylanthracene (pH 4.0)
pH optimum: 3 (Mn2+-dependent reaction); 4 (Mn2+-independent reaction)

Gomez-Toribio, V.; Martinez, A.T.; Martinez, M.J.; Guillen, F. Oxidation of hydroquinones by the versatile ligninolytic peroxidase from Pleurotus eryngii. H2O2 generation and the influence of Mn2+ (2001), Eur. J. Biochem., 268, 4787-4793.
Organisms: Pleurotus eryngii
Substrates and products: 1,4-benzohydroquinone + H2O2 -> ? + H2O; 2,6-dimethoxybenzohydroquinone + H2O2 -> ? + H2O; 2-methoxy-1,4-benzohydroquinone + H2O2 -> ? + H2O; in the absence of Mn2+, efficient hydroquinone oxidation is dependent on exogenous H2O2. In the presence of Mn2+, exogenous H2O2 is not required for complete oxidation of hydroquinones
Specific activity: 8.4 µmol/min/mg (substrate 1,4-benzohydroquinone, pH 5.0, absence of Mn2+); 9.6 µmol/min/mg (substrate 2-methoxy-1,4-benzohydroquinone, pH 5.0, absence of Mn2+); 10.8 µmol/min/mg (substrate 2,6-dimthoxy-1,4-benzohydroquinone, pH 5.0, absence of Mn2+)

Camarero, S.; Ruiz-Duenas, F.J.; Sarkar, S.; Martinez, M.J.; Martinez, A.T. The cloning of a new peroxidase found in lignocellulose cultures of Pleurotus eryngii and sequence comparison with other fungal peroxidases (2000), FEMS Microbiol. Lett., 191, 37-43.
Organisms: Pleurotus eryngii
Protein: vps1 (Q9UVP6) (isoenzyme PS1)
Metals and ions: Mn2+ Mn-binding site involving E36, E40, and D181

Camarero, S.; Sarkar, S.; Ruiz-Duenas, F.J.; Martinez, M.J.; Martinez, A.T. Description of a versatile peroxidase involved in the natural degradation of lignin that has both manganese peroxidase and lignin peroxidase substrate interaction sites (1999), J. Biol. Chem., 274, 10324-10330.
Organisms: Pleurotus eryngii
Protein: isoenzymes PS1. PS2, PS3
Substrates and products: guaiacol + H2O2 -> ? + H2O; methoxyhydroquinone + H2O2 -> ? + H2O; Mn2+ + H2O2 -> Mn3+ + H2O; p-dimethoxybenzene + H2O2 -> benzoquinone + H2O (catalyzed by isoforms PS3, PS1); Reactive Black 5 + H2O2 -> oxidized Reactive Black 5 + H2O (catalyzed by isoform PS1); syringol + H2O2 -> ? + H2O; veratryl alcohol + H2O2 + H+ -> veratraldehyde + H2O (catalyzed by isoforms PS2, PS1)
Cofactors: heme
Metals and ions: Mn2+ (putative Mn2+-binding site, isoenzyme PS1)
KM: 0.002 mM for H2O2 (cosubstrate aromatic compound, pH 3.0, isoenzyme PS1); 0.002 mM for Reactive Black 5 (pH 3.0, isoenzyme PS1); 0.003 mM for H2O2 (cosubstrate aromatic compound, pH 3.0, isoenzyme PS3); 0.009 mM for H2O2 (pH 5.0, cosubstrate Mn2+, isoenzyme PS1); 0.01 mM for H2O2 (pH 5.0, cosubstrate Mn2+, isoenzyme PS3); 0.017 mM for methoxyhydroquinone (pH 3.0, isoenzyme PS1); 0.048 mM for Mn2+ (pH 5.0, isoenzyme PS1); 0.2 mM for syringol (pH 3.0, isoenzyme PS1); 0.2 mM for Mn2+ (pH 5.0, isoenzyme PS3); 1 mM for syringol (pH 3.0, isoenzyme PS3); 2.4 mM for p-dimethoxybenzene (pH 3.0, isoenzyme PS1); 2.5-3 mM for methoxyhydroquinone (pH 3.0, isoenzyme PS3); 3.5 mM for veratryl alcohol (pH 3.0, isoenzyme PS1)
kcat: 3 s-1 for syringol (pH 3.0, isoenzyme PS3); 4 s-1 for veratryl alcohol (pH 3.0, isoenzyme PS1); 4 s-1 for methoxyhydroquinone (pH 3.0, isoenzyme PS1); 4 s-1 for p-dimethoxybenzene (pH 3.0, isoenzyme PS1); 5 s-1 for Reactive Black 5 (pH 3.0, isoenzyme PS1); 6 s-1 for syringol (pH 3.0, isoenzyme PS1); 19 s-1 for methoxyhydroquinone (pH 3.0, isoenzyme PS3); 78 s-1 for Mn2+ (pH 5.0, isoenzyme PS3); 79 s-1 for Mn2+ (pH 5.0, isoenzyme PS1)
Subunits: x * 45000, isoenzymes PS1, PS2, x * 42000, isoenzyme PS3
Molecular weight: 42000 Da (x * 45000, isoenzymes PS1, PS2, x * 42000, isoenzyme PS3); 45000 Da (x * 45000, isoenzymes PS1, PS2, x * 42000, isoenzyme PS3)
pH optimum: 3 (Mn2+-independent oxidation of substituted phenols and aromatic molecules); 5 (oxidation of Mn2+)
pI: 3.65 (isoenzyme PS2); 3.67 (isoenzyme PS1); 3.8 (isoenzyme PS3)

Pogni, R.; Baratto, M.C.; Teutloff, C.; Giansanti, S.; Ruiz-Duenas, F.J.; Choinowski, T.; Piontek, K.; Martinez, A.T.; Lendzian, F.; Basosi, R. A tryptophan neutral radical in the oxidized state of versatile peroxidase from Pleurotus eryngii: a combined multifrequency EPR and density functional theory study (2006), J. Biol. Chem., 281, 9517-9526.
Organisms: Pleurotus eryngii
Protein: vpl2 (O94753)
Reaction and mechanism: 1-(4-hydroxy-3-methoxyphenyl)-2-(2-methoxyphenoxy)propane-1,3-diol + H2O2 = 4-hydroxy-3-methoxybenzaldehyde + 2-methoxyphenol + glycolaldehyde + H2O (the radical intermediate in the reaction of enzyme with H2O2 is a tryptophan neutral radical at W164)

Banci, L.; Camarero, S.; Martinez, A.T.; Martinez, M.J.; Perez-Boada, M.; Pierattelli, R.; Ruiz-Duenas, F.J. NMR study of manganese(II) binding by a new versatile peroxidase from the white-rot fungus Pleurotus eryngii (2003), J. Biol. Inorg. Chem., 8, 751-760.
Organisms: Pleurotus eryngii
Reaction and mechanism: 1-(4-hydroxy-3-methoxyphenyl)-2-(2-methoxyphenoxy)propane-1,3-diol + H2O2 = 4-hydroxy-3-methoxybenzaldehyde + 2-methoxyphenol + glycolaldehyde + H2O (NMR study of enzyme both in resting state and cyanide-inhibited form. Analysis of interaction with Mn2+)

Perez-Boada, M.; Ruiz-Duenas, F.J.; Pogni, R.; Basosi, R.; Choinowski, T.; Martinez, M.J.; Piontek, K.; Martinez, A.T. Versatile peroxidase oxidation of high redox potential aromatic compounds: site-directed mutagenesis, spectroscopic and crystallographic investigation of three long-range electron transfer pathways (2005), J. Mol. Biol., 354, 385-402.
Organisms: Pleurotus eryngii
Protein: isoenzyme VPL2
Substrates and products: Mn2+ + H2O2 -> Mn3+ + H2O; Reactive Black 5 + H2O2 -> oxidized Reactive Black 5 + H2O; veratryl alcohol + H2O2 + H+ -> veratraldehyde + H2O
KM: 0.0028 mM for Reactive Black 5 (wild-tpye, pH 3.5); 0.0031 mM for Reactive Black 5 (mutant P76H, pH 3.5); 0.0036 mM for Reactive Black 5 (mutant H232F, pH 3.5); 0.11 mM for Mn2+ (mutant W164S, pH 5.0); 0.126 mM for Mn2+ (mutant W164H, pH 5.0); 0.189 mM for Mn2+ (wild-tpye, pH 5.0); 0.218 mM for Mn2+ (mutant H232F, pH 5.0); 0.262 mM for Mn2+ (mutant P76H, pH 5.0); 0.351 mM for Mn2+ (mutant W164S/P76H, pH 5.0); 2.41 mM for veratryl alcohol (mutant P76H, pH 3.0); 2.75 mM for veratryl alcohol (wild-tpye, pH 3.0); 3.58 mM for veratryl alcohol (mutant H232F, pH 3.0)
kcat: 4.7 s-1 for Reactive Black 5 (mutant H232F, pH 3.5); 5 s-1 for Reactive Black 5 (wild-type, pH 3.5); 5 s-1 for Reactive Black 5 (0.0 M NaCl, 55.6 IgG relative content, 5.5% relative DNase activity); 6 s-1 for Reactive Black 5 (mutant P76H, pH 3.5); 8 s-1 for veratryl alcohol (wild-type, pH 3.0); 8 s-1 for veratryl alcohol (H196A mutant, 30°C, pH 6.5); 11 s-1 for veratryl alcohol (mutant P76H, pH 3.0); 14 s-1 for veratryl alcohol (mutant H232F, pH 3.0); 207 s-1 for Mn2+ (mutant W164S, pH 5.0); 247 s-1 for Mn2+ (mutant W164S/P76H, pH 5.0); 291 s-1 for Mn2+ (mutant P76H, pH 5.0); 298 s-1 for Mn2+ (wild-type, pH 5.0); 298 s-1 for Mn2+ (0.000083 1/sec/mg, incubates 30 min at 37°C, pH 9.0, spectrophotometrically measured at 415 nm); 308 s-1 for Mn2+ (mutant H232F, pH 5.0); 320 s-1 for Mn2+ (mutant W164H, pH 5.0)
Variants: H232F (not involved in long-range electron transfer); P76H (not involved in long-range electron transfer); W164H (no enzymic activity with veratryl alcohol or Reactive Black 5); W164S (no enzymic activity with veratryl alcohol or Reactive Black 5); W164S/P76H (no enzymic activity with veratryl alcohol or Reactive Black 5)

Tsukihara, T.; Honda, Y.; Watanabe, T. Molecular breeding of white rot fungus Pleurotus ostreatus by homologous expression of its versatile peroxidase MnP2 (2006), Appl. Microbiol. Biotechnol., 71, 114-120.
Organisms: Pleurotus ostreatus
Cloning: a recombinant mnp2 construct under the control of Pleurotus ostreatus sdi1 expression signals is introduced into the wild-type Pleurotus ostreatus strain by cotransformation with a carboxin-resistant marker plasmid. Recombinant Pleurotus ostreatus strains with elevated manganese peroxidase (MnP) productivity are successfully isolated. The productivity of the recombinant MnP2 in the present system is not high enough to meet the requirements for industrial applications
Names used: versatile peroxidase MnP2

Ruiz-Duenas, F.J.; Morales, M.; Perez-Boada, M.; Choinowski, T.; Martinez, M.J.; Piontek, K.; Martinez, A.T. Manganese oxidation site in Pleurotus eryngii versatile peroxidase: a site-directed mutagenesis, kinetic, and crystallographic study (2007), Biochemistry, 46, 66-77.
Organisms: Pleurotus eryngii
Protein: vpl2 (O94753) (versatile peroxidase VPL2 precursor)
Substrates and products: Mn2+ + H2O2 -> Mn3+ + H2O; Reactive Black 5 + H2O2 -> oxidized Reactive Black 5 + H2O; veratryl alcohol + H2O2 + H+ -> veratraldehyde + H2O
Cofactors: heme (enzyme contains heme)
Metals and ions: Ca2+ (enzyme contains Ca2+)
KM: 0.417 mM for Mn2+ (25°C, pH 5, mutant A173R); 4.91 mM for Mn2+ (25°C, pH 5, mutant E40D); 4.98 mM for Mn2+ (25°C, pH 5, mutant E36D); 11.26 mM for Mn2+ (25°C, pH 5, mutant E40A); 13.84 mM for Mn2+ (25°C, pH 5, mutant E36A); 16.1 mM for Mn2+ (25°C, pH 5, mutant D175A); 46.86 mM for Mn2+ (25°C, pH 5, mutant E36A/E40A); 69.97 mM for Mn2+ (25°C, pH 5, mutant E36A/E40A/D175A/P327ter); 76.4 mM for Mn2+ (25°C, pH 5, mutant E36A/E40A/D175A)
kcat: 2 s-1 for Mn2+ (25°C, pH 5, mutant E36A/E40A/D175A); 2 s-1 for Mn2+ (25°C, pH 5, mutant E36A/E40A/D175A/P327ter); 5 s-1 for Mn2+ (25°C, pH 5, mutant E36A/E40A); 15 s-1 for Mn2+ (25°C, pH 5, mutant E40A); 32 s-1 for Mn2+ (25°C, pH 5, mutant D175A); 85 s-1 for Mn2+ (25°C, pH 5, mutant E36A); 103 s-1 for Mn2+ (25°C, pH 5, mutant E36D); 145 s-1 for Mn2+ (25°C, pH 5, mutant E40D); 467 s-1 for Mn2+ (25°C, pH 5, mutant A173R)
Variants: A173R (kcat/KM for Mn2+ is 1.4fold lower than wild-type value, kcat/Km for veratryl alcohol is 1.4fold higher than wild-type value, kcat/Km for Reactive Black 5 is 1.3fold higher than wild-type value); D175A (kcat/KM for Mn2+ is 842fold lower than wild-type value, kcat/Km for veratryl alcohol is3.2 fold higher than wild-type value, kcat/Km for Reactive Black 5 is 1.8fold higher than wild-type value); E36A (kcat/KM for Mn2+ is 258fold lower than wild-type value, kcat/Km for veratryl alcohol is identical to wild-type value, kcat/Km for Reactive Black 5 is 1.2fold higher than wild-type value); E36A/E40A (kcat/KM for Mn2+ is 16000fold lower than wild-type value, kcat/Km for veratryl alcohol is 1.3fold higher than wild-type value, kcat/Km for Reactive Black 5 is 1.1fold higher than wild-type value); E36A/E40A/D175A (kcat for Mn2+ is 149fold lower than wild-type value, kcat/Km for veratryl alcohol is nearly identical to wild-type value, kcat/Km for Reactive Black 5 is 2fold higher than wild-type value); E36A/E40A/D175A/P327ter (kcat for Mn2+ is 149fold lower than wild-type value, kcat/Km for veratryl alcohol is 1.6fold lower than wild-type value, kcat/Km for Reactive Black 5 is 2.4fold higher than wild-type value); E36D (kcat/KM for Mn2+ is 77fold lower than wild-type value, kcat/Km for veratryl alcohol is 1.3fold higher than wild-type value, kcat/Km for Reactive Black 5 is 3.5fold higher than wild-type value); E40A (kcat/KM for Mn2+ is 1231fold lower than wild-type value, kcat/Km for veratryl alcohol is 1.2fold lower than wild-type value, kcat/Km for Reactive Black 5 is nearly identical to wild-type value); E40D (kcat/KM for Mn2+ is 54fold lower than wild-type value, kcat/Km for veratryl alcohol is 1.3fold lower than wild-type value, kcat/Km for Reactive Black 5 is 2.4fold higher than wild-type value)
Crystal structure: hanging drop vapor diffusion method, crystal structures of untreated versatile peroxidase (immediately after expression in Escherichia coli and in vitro reconstitution), native versatile peroxidase (treated with Mn2+), D175A variant, and wild-type verstile peroxidase (from Pleurotus eryngii culture)
Cloning: expression in Escherichia coli
Purification: recombinant
Names used: versatile peroxidase VPL2 precursor

Tsukihara, T.; Honda, Y.; Sakai, R.; Watanabe, T.; Watanabe, T. Exclusive overproduction of recombinant versatile peroxidase MnP2 by genetically modified white rot fungus, Pleurotus ostreatus (2006), J. Biotechnol., 126, 431-439.
Organisms: Pleurotus ostreatus
Substrates and products: Mn2+ + H2O2 -> Mn3+ + H2O; RNase A + H2O2 -> ?; veratryl alcohol + H2O2 + H+ -> veratraldehyde + H2O
KM: 0.009 mM for H2O2 (native enzyme); 0.0103 mM for H2O2 (recombinant enzyme); 0.0223 mM for Mn2+ (recombinant enzyme); 0.0263 mM for Mn2+ (native enzyme); 4.754 mM for veratryl alcohol (native enzyme); 5.08 mM for veratryl alcohol (recombinant enzyme)
Cloning: recombinant MnP2 is exclusively expressed and no endogenous MnP isozymes are secreted by the recombinant Pleurotus oseatus srain TM2-18
Names used: versatile peroxidase MnP2

Tsukihara, T.; Honda, Y.; Sakai, R.; Watanabe, T.; Watanabe, T. Mechanism for oxidation of high-molecular-weight substrates by a fungal versatile peroxidase, MnP2 (2008), Appl. Environ. Microbiol., 74, 2873-2881.
Organisms: Pleurotus ostreatus
Substrates and products: Poly R-478 + H2O2 -> ? (decolorization of the dye); RNase A + H2O2 -> ?; veratryl alcohol + H2O2 + H+ -> veratraldehyde + H2O
Metals and ions: Manganese (Km value 0.022 for wild-type, 0.021 for mutant W170A, 0.022 for mutant R263N, 0.026 for mutant Q266F, 0.027 for mutant V166/168L)
KM: 0.007 mM for H2O2 (mutant V166/168L); 0.0093 mM for H2O2 (mutant Q266F); 0.0098 mM for H2O2 (mutant R263N); 0.0099 mM for H2O2 (mutant W170A); 0.0103 mM for H2O2 (wild-type)
Post-translational modification: glycoprotein
Variants: E249D (no catalytic activity); E249Q (no catalytic activity); Q266F (kinetic properties for H2O2 almost identical to those of wild-type, less than half the RNase A-oxidizing activity of wild-type); R263D (no catalytic activity); R263N (kinetic properties for H2O2 almost identical to those of wild-type, additional N-glycosylation); V166/168L (kinetic properties for H2O2 almost identical to those of wild-type); W170A (kinetic properties for H2O2 almost identical to those of wild-type, no oxidation of veratryl alcohol, decrease in oxodation of RNase A)

Ruiz-Duenas, F.J.; Morales, M.; Mate, M.J.; Romero, A.; Martinez, M.J.; Smith, A.T.; Martinez, A.T. Site-directed mutagenesis of the catalytic tryptophan environment in Pleurotus eryngii versatile peroxidase (2008), Biochemistry, 47, 1685-1695.
Organisms: Pleurotus eryngii
Protein: vpl2 (O94753)
Substrates and products: 2,2'-azino-bis(3-ethylbenzothiazoline-6-sulfonic acid) + H2O2 -> ? + H2O; Reactive Black 5 + H2O2 -> oxidized Reactive Black 5 + H2O; veratryl alcohol + H2O2 + H+ -> veratraldehyde + H2O
Metals and ions: Manganese (Km value Mn2+ is 0.181 mM for wild-type)
KM: 0.0013 mM for Reactive Black 5 (pH 3.5, 25°C, mutant M247L); 0.0014 mM for Reactive Black 5 (pH 3.5, 25°C, mutant S158D); 0.0017 mM for 2,2'-azino-bis(3-ethylbenzothiazoline-6-sulfonic acid) (pH 3.5, 25°C, mutant R257L); 0.0019 mM for Reactive Black 5 (pH 3.5, 25°C, mutant A260F); 0.0022 mM for Reactive Black 5 (pH 3.5, 25°C, mutant S158E); 0.0025 mM for Reactive Black 5 (pH 3.5, 25°C, mutant K264A); 0.0026 mM for 2,2'-azino-bis(3-ethylbenzothiazoline-6-sulfonic acid) (pH 3.5, 25°C, mutant M247L); 0.0026 mM for Reactive Black 5 (pH 3.5, 25°C, mutant R257K); 0.0027 mM for Reactive Black 5 (pH 3.5, 25°C, mutant R257L); 0.0028 mM for 2,2'-azino-bis(3-ethylbenzothiazoline-6-sulfonic acid) (pH 3.5, 25°C, mutant S158E); 0.003 mM for 2,2'-azino-bis(3-ethylbenzothiazoline-6-sulfonic acid) (pH 3.5, 25°C, wild-type); 0.0031 mM for Reactive Black 5 (pH 3.5, 25°C, mutant M247F); 0.0032 mM for 2,2'-azino-bis(3-ethylbenzothiazoline-6-sulfonic acid) (pH 3.5, 25°C, mutant R257A/A260F); 0.0034 mM for Reactive Black 5 (pH 3.5, 25°C, wild-type); 0.0035 mM for 2,2'-azino-bis(3-ethylbenzothiazoline-6-sulfonic acid) (pH 3.5, 25°C, mutant M247F); 0.0036 mM for 2,2'-azino-bis(3-ethylbenzothiazoline-6-sulfonic acid) (pH 3.5, 25°C, mutant R257K); 0.004 mM for 2,2'-azino-bis(3-ethylbenzothiazoline-6-sulfonic acid) (pH 3.5, 25°C, mutant S158D); 0.0049 mM for Reactive Black 5 (pH 3.5, 25°C, mutant R257A/A260F); 0.0065 mM for 2,2'-azino-bis(3-ethylbenzothiazoline-6-sulfonic acid) (pH 3.5, 25°C, mutant K264A); 0.009 mM for 2,2'-azino-bis(3-ethylbenzothiazoline-6-sulfonic acid) (pH 3.5, 25°C, mutant A260F); 1.65 mM for veratryl alcohol (pH 3.0, 25°C, mutant S158E); 4.11 mM for veratryl alcohol (pH 3.0, 25°C, mutant M247F); 4.13 mM for veratryl alcohol (pH 3.0, 25°C, wild-type); 5.11 mM for veratryl alcohol (pH 3.0, 25°C, mutant A260F); 5.68 mM for veratryl alcohol (pH 3.0, 25°C, mutant K264A); 5.96 mM for veratryl alcohol (pH 3.0, 25°C, mutant S158D); 6.99 mM for veratryl alcohol (pH 3.0, 25°C, mutant M247L); 13.5 mM for veratryl alcohol (pH 3.0, 25°C, mutant R257A/A260F); 13.5 mM for veratryl alcohol (pH 3.0, 25°C, mutant R257L); 14.2 mM for veratryl alcohol (pH 3.0, 25°C, mutant R257K); 54.7 mM for veratryl alcohol (pH 3.0, 25°C, mutant R257D)
kcat: 0.4 s-1 for Reactive Black 5 (pH 3.5, 25°C, mutant M247F); 0.7 s-1 for 2,2'-azino-bis(3-ethylbenzothiazoline-6-sulfonic acid) (pH 3.5, 25°C, mutant M247F); 2.3 s-1 for Reactive Black 5 (pH 3.5, 25°C, mutant R257K); 3.1 s-1 for Reactive Black 5 (pH 3.5, 25°C, mutant A260F); 3.3 s-1 for Reactive Black 5 (pH 3.5, 25°C, mutant M247L); 4.2 s-1 for Reactive Black 5 (pH 3.5, 25°C, mutant K264A); 4.3 s-1 for veratryl alcohol (pH 3.0, 25°C, mutant M247F); 4.6 s-1 for Reactive Black 5 (pH 3.5, 25°C, mutant S158E); 4.9 s-1 for 2,2'-azino-bis(3-ethylbenzothiazoline-6-sulfonic acid) (pH 3.5, 25°C, mutant M247L); 4.9 s-1 for Reactive Black 5 (pH 3.5, 25°C, mutant S158D); 5 s-1 for veratryl alcohol (pH 3.0, 25°C, mutant M247L); 5.5 s-1 for Reactive Black 5 (pH 3.5, 25°C, wild-type); 5.9 s-1 for 2,2'-azino-bis(3-ethylbenzothiazoline-6-sulfonic acid) (pH 3.5, 25°C, mutant A260F); 7.5 s-1 for veratryl alcohol (pH 3.0, 25°C, mutant A260F); 7.7 s-1 for 2,2'-azino-bis(3-ethylbenzothiazoline-6-sulfonic acid) (pH 3.5, 25°C, mutant S158D); 8.1 s-1 for 2,2'-azino-bis(3-ethylbenzothiazoline-6-sulfonic acid) (pH 3.5, 25°C, wild-type); 8.2 s-1 for veratryl alcohol (pH 3.0, 25°C, mutant K264A); 8.8 s-1 for 2,2'-azino-bis(3-ethylbenzothiazoline-6-sulfonic acid) (pH 3.5, 25°C, mutant K264A); 9.1 s-1 for Reactive Black 5 (pH 3.5, 25°C, mutant R257A/A260F); 9.1 s-1 for 2,2'-azino-bis(3-ethylbenzothiazoline-6-sulfonic acid) (pH 3.5, 25°C, mutant S158E); 9.5 s-1 for veratryl alcohol (pH 3.0, 25°C, wild-type); 9.6 s-1 for veratryl alcohol (pH 3.0, 25°C, mutant S158D); 9.6 s-1 for veratryl alcohol (pH 3.0, 25°C, mutant S158E); 10.9 s-1 for veratryl alcohol (pH 3.0, 25°C, mutant R257K); 11.6 s-1 for Reactive Black 5 (pH 3.5, 25°C, mutant R257L); 11.8 s-1 for 2,2'-azino-bis(3-ethylbenzothiazoline-6-sulfonic acid) (pH 3.5, 25°C, mutant R257K); 17.9 s-1 for veratryl alcohol (pH 3.0, 25°C, mutant R257A/A260F); 18.6 s-1 for 2,2'-azino-bis(3-ethylbenzothiazoline-6-sulfonic acid) (pH 3.5, 25°C, mutant R257A/A260F); 19.6 s-1 for veratryl alcohol (pH 3.0, 25°C, mutant R257D); 22.2 s-1 for 2,2'-azino-bis(3-ethylbenzothiazoline-6-sulfonic acid) (pH 3.5, 25°C, mutant R257L); 27.3 s-1 for veratryl alcohol (pH 3.0, 25°C, mutant R257L)
Variants: A260F (kinetics similar to wild-type); K264A (kinetics similar to wild-type); M247F (92% decrease in efficiency for oxidizing Reactive Black 5); M247L (kinetics similar to wild-type); N256D/R257D/A260F (unstable, complete loss of activity); R257A/A260F (43% decrease in efficiency for oxidizing veratryl alcohol); R257D (83% decrease in efficiency for oxidizing veratryl alcohol); R257K (65% decrease in efficiency for oxidizing veratryl alcohol); R257L (3-fold increase in Km value for veratryl alcohol); S158D (kinetics similar to wild-type); S158E (kinetics similar to wild-type); S158E/R257D (unstable, complete loss of activity); W164S (complete loss of activity)
Storage: 4°C, pH 4-7, wild-type is stable for 96 h
Crystal structure: wild-type and mutant M247F
Cloning: expression in Escherichia coli

Eibes, G.M.; Lu-Chau, T.A.; Ruiz-Duenas, F.J.; Feijoo, G.; Martinez, M.J.; Martinez, A.T.; Lema, J.M. Effect of culture temperature on the heterologous expression of Pleurotus eryngii versatile peroxidase in Aspergillus hosts (2009), Bioprocess Biosyst. Eng., 32, 129-134.
Organisms: Pleurotus eryngii
Cloning: expression in Aspergillus nidulans and Aspergillus niger
Application: synthesis (expression of enzyme under control of the alcohol dehydrogenase promoter of Aspergillus nidulans in this host. Culture temperature of 19°C enhances the level of peroxidase 5.8-fold and reduces the effective proteolytic activity twofold giving a peroxidase activity of 466 units per l. Application of the same conditions to expression in Aspergillus niger does not result in improved peroxidase activity, while the effective proteolytic activity is increased)

Mohorcic, M.; Bencina, M.; Friedrich, J.; Jerala, R. Expression of soluble versatile peroxidase of Bjerkandera adusta in Escherichia coli (2009), Biores. Technol., 100, 851-858.
Organisms: Bjerkandera adusta
Protein: vp (A5JTV4) (fragment)
Substrates and products: 1-naphthol + H2O2 -> ? + H2O; veratryl alcohol + H2O2 + H+ -> veratraldehyde + H2O
Metals and ions: Mn2+
KM: 0.25 mM for veratryl alcohol (pH 2.5, 30°C); 70 mM for 1-naphthol (pH 2.5, 30°C)
Localisation: soluble
Post-translational modification: glycoprotein (sequence has one potential N-glycosylation site at Asn109)
Subunits: x * 36400, calculated
Molecular weight: 36400 Da (x * 36400, calculated)
pI: 4.2 (calculated)
Thermal stability: 79 °C (melting temperature)
Crystal structure: construction of enzyme model and identification of active sites for oxidation of Mn2+ and of aromatic substrates
Cloning: expression in Escherichia coli
Purification: recombinant protein
Application: synthesis (production of the oxidase in strain BL21(DE3)pLysS, cultivated at 25°C in auto-induction medium and presence of heme)